A compound

Properties:
- Formula: C37H34N2O9S3. 2Na
- Exact mass: 792.1222
- Mol weight: 792.85

Name of this compound: Brilliant blue
KEGG compound C19352
Also called: Brilliant blue FCF, disodium salt; Food blue No.1

Cross-references:
- CAS: 3844-45-9
- PubChem: 124490024
- ChEBI: 82411
